xylogalacturonan (cpd28726) in ModelSEED biochemistry

formula C23H34O23, charge 0, mass 678.508

Formed in:
- xylogalacturonan [outside] <=> xylogalacturonan [inside] (rxn29380)
- H+ [outside] + xylogalacturonan [outside] <=> H+ [inside] + xylogalacturonan [inside] (rxn29553)
- H2O [inside] + ATP [inside] + xylogalacturonan [outside] => ADP [inside] + Phosphate [inside] + H+ [inside] + xylogalacturonan [inside] (rxn29745)
- H+ [inside] + xylogalacturonan [outside] <=> H+ [outside] + xylogalacturonan [inside] (rxn29831)